period circadian protein 3
KEGG ortholog K21945
Symbol: PER3

[Pathways]
- Circadian rhythm (map04710)
- Circadian entrainment (map04713)

[Diseases]
- Familial advanced sleep phase syndrome (H00688)

[Functional classification]
- KEGG Orthology (KO) > Brite Hierarchies > Protein families: genetic information processing > DNA repair and recombination proteins
- DNA repair and recombination proteins > Eukaryotic type > Check point factors > Other check point factors

[Genes in model organisms]
- Homo sapiens (human): PER3
- Mus musculus (house mouse): Per3
- Rattus norvegicus (rat): Per3
- Danio rerio (zebrafish): per3

[References]
- Ebisawa T et al. Association of structural polymorphisms in the human period3 gene with delayed sleep phase syndrome. EMBO Rep 2:342-6 (2001) doi:10.1093/embo-reports/kve070
